Pathway figure: Influence of ammonium (NH4+) nutrition on methylglyoxal (MG) metabolism
Paper: Enhanced Formation of Methylglyoxal-Derived Advanced Glycation End Products in Arabidopsis Under Ammonium Nutrition. Klaudia Borysiuk, et al. Front Plant Sci. 2018;9:667. PMC5976750, F8

Caption: Influence of ammonium (NH4+) nutrition on methylglyoxal (MG) metabolism. MG production and accumulation are promoted by increased sugar concentration and enhanced glycolysis. MG may be produced also in chloroplasts from triose phosphate isomers (TPs) in the Calvin-Benson cycle (CB cycle). In tissue extracts, catabolism of MG in a glutathione (GSH)-dependent glyoxalase pathway comprised of glyoxalase I (GLXI) and glyoxalase II (GLXII) resulting in production of less toxic S-D-lactoylglutathione and D-lactate is enhanced. Additionally, chloroplastic isoforms of GLXI (chlGLXI) and GLXII (chlGLXII) have higher activity. In contrast, the cellular level of D-lactate remains stable. Mitochondrial metabolism of the MG-intermediates catabolic pathway is down-regulated. Mitochondrial glyoxalase II (mtGLXII) activity decreases. D-lactate is subsequently converted to pyruvate through the activity of mitochondrial D-lactate dehydrogenase (D-LDH) and electrons are transferred to the respiratory chain through cytochrome c (cyt c). In NH4+-grown plants, D-LDH activity is decreased, but not due to the low availability of the oxidized form of cytochrome c because cyt c protein levels in those plants are higher. Additionally, Complex III activity decreases and Complex IV activity remains stable. Pyruvate produced by D-LDH enters into the tricarboxylic acid (TCA) cycle that is enhanced to meet the demand of carbon skeletons for NH4+ assimilation. Over-accumulation of MG in the cell leads to formation of MG-derived advanced glycation end products (MAGEs). Modified proteins usually undergo structural and functional impairment that causes cellular dysfunction and mediates NH4+ toxicity. The difference in enzyme activities or metabolite levels between NH4+-grown and NO3–-grown plants are indicated by colors; increases are marked with blue, decreases with red, and lack of change with yellow letters. Results for whole leaf tissue extracts are presented in brackets as arrows (increases are marked with blue) or the equal sign (lack of change is marked with yellow).
